Text mining of the figure suggests these Homo sapiens genes: HPN, SHE, MVD, MVK, HMGCR

Caption: Location of BHP biosynthetic genes and gene clusters in the genomes of SD1, SD3, and SD4 Acidobacteria and a number of selected environmental genomes as determined by BLAST protein searches. Species were ordered as indicated by the phylogeny of the shc gene. Stippled lines indicate a distance between the genes. The numbers refer, in combination with the code below the species name, to the locus tag in the annotated genome from the NCBI database. These numbers typically increase by 5 for every next gene. Color codes of genes are: orange, genes involved in the biosynthesis of farnesyl diphosphate; red and dark red (putative), genes involved in the biosynthesis of squalene; blue, genes involved in BHP biosynthesis; yellow, genes involved in the methylation of BHPs; dark green, genes involved in the mevalonate pathway of isoprenoid biosynthesis, light green, genes often of unknown function associated with identified gene clusters. Names of genes refer to Table . Three gene clusters were often encountered and these are indicated in different background colors (red, blue, and yellow). When these cluster are indicated with a stippled box, these clusters have been slightly modified by the insertion or deletion of one or a few genes. *There is only a nucleotide sequence corresponding to the open reading frame of hpnC of C. thermophilum B (WP_014101470.1) between amino acids 38–227.
Paper: Pheno- and Genotyping of Hopanoid Production in Acidobacteria. Jaap S. Sinninghe Damsté, et al. Front Microbiol. 2017;8:968. PMC5462960, F7
Pathway figure: Location of BHP biosynthetic genes and gene clusters in the genomes of SD1, SD3, and SD4 Acidobacteria and a number of selected environmental genomes as determined by BLAST protein searches
